MNXR133024: 2-dehydropantoate 2-reductase

Reaction: tNADP (MNXM169251) + (R)-pantoate (MNXM593) = tNADPH (MNXM169252) + 2-dehydropantoate (MNXM959)
Not balanced or not checked.
Compounds:
- tNADP (MNXM169251; sabiorkM:21012)
- (R)-pantoate (MNXM593; chebi:15980), C6H11O4, charge -1, SMILES CC(C)(CO)[C@@H](O)C(=O)[O-]
- tNADPH (MNXM169252; sabiorkM:21013)
- 2-dehydropantoate (MNXM959; chebi:11561), C6H9O4, charge -1, SMILES CC(C)(CO)C(=O)C(=O)[O-]
EC numbers: 1.1.1.169 (2-dehydropantoate 2-reductase)

The same reaction in each source database:
- SABIO-RK 6882: 2-Dehydropantoate + tNADPH = (R)-Pantoate + tNADP+
